Polycyclic aromatic hydrocarbon degradation (pathway)

ModelSEED model template for human. Each reaction is followed by the functional roles that bring it into a model.

NADH + O2 + 2 H+ + SALC => H2O + NAD + CO2 + Catechol (rxn00589; conditional)
  requires: Salicylate hydroxylase (EC 1.14.13.1)
H2O + Dihydrocoumarin <=> H+ + Melilotate (rxn02621; conditional)
NADH + O2 + H+ + Terephthalate <=> NAD + Terephthalate-1,2-cis-dihydrodiol (rxn03490; conditional)
H+ + 4-Hydroxyphthalate <=> CO2 + 3-Hydroxybenzoate (rxn03676; conditional)
2 CO2 + 2 Indanone <=> O2 + 2 H+ + 2 2-Formyl-1-indanone (rxn03829; gapfilling)
O2 + Fluorene <=> 3,4-Dihydroxyfluorene (rxn03830; gapfilling)
O2 + 3,4-Dihydroxyfluorene <=> H+ + 2-Hydroxy-4-(1-oxo-1,3-dihydro-2H-inden-2-ylidene)-but-2-enoic acid (rxn03710; gapfilling)
O2 + Fluorene <=> 1,2-Dihydroxyfluorene (rxn03831; gapfilling)
O2 + 1,2-Dihydroxyfluorene <=> H+ + 2-Hydroxy-4-(2-oxo-1,3-dihydro-2H-inden-1-ylidene)but-2-enoic acid (rxn03712; gapfilling)
H2O + 2-Hydroxy-4-(2-oxo-1,3-dihydro-2H-inden-1-ylidene)but-2-enoic acid <=> Pyruvate + H+ + 1-Formyl-2-indanone (rxn03833; gapfilling)
H2O + 2-Hydroxy-4-(1-oxo-1,3-dihydro-2H-inden-2-ylidene)-but-2-enoic acid <=> Pyruvate + H+ + 2-Formyl-1-indanone (rxn03827; gapfilling)
3,4-Dihydroxy-3,4-dihydro-9-fluorenone <=> H2O + 4-Hydroxy-9-fluorenone (rxn03832; gapfilling)
2-Hydroxy-2H-benzo[h]chromene-2-carboxylate <=> cis-4-(1'-Hydroxynaphth-2'-yl)-2-oxobut-3-enoate (rxn03914; conditional)
H2O + cis-4-(1'-Hydroxynaphth-2'-yl)-2-oxobut-3-enoate <=> Pyruvate + 1-Hydroxy-2-naphthaldehyde (rxn03920; conditional)
H2O + NAD + 1-Hydroxy-2-naphthaldehyde <=> NADH + 2 H+ + 1-Hydroxy-2-naphthoate (rxn03921; conditional)
NADH + O2 + 2 H+ + 1-Hydroxy-2-naphthoate => H2O + NAD + CO2 + 1,2-Naphthalenediol (rxn03906; conditional)
  requires: Salicylate hydroxylase (EC 1.14.13.1)
NADH + O2 + H+ + Phenanthrene <=> H2O + NAD + Phenanthrene-9,10-oxide (rxn03925; conditional)
H2O + Phenanthrene-9,10-oxide <=> trans-9(S),10(S)-Dihydrodiolphenanthrene (rxn03929; conditional)
trans-9(S),10(S)-Dihydrodiolphenanthrene <=> H2O + 9-Phenanthrol (rxn07522; gapfilling)
NADH + O2 + H+ + Phenanthrene <=> H2O + NAD + Phenanthrene-1,2-oxide (rxn03926; conditional)
Phenanthrene-1,2-oxide <=> 1-Phenanthrol (rxn03928; gapfilling)
NADH + O2 + H+ + Phenanthrene <=> H2O + NAD + 1-Phenanthrol (rxn03927; conditional)
NADH + O2 + H+ + Phenanthrene <=> NAD + (+)-cis-3,4-Dihydrophenanthrene-3,4-diol (rxn06984; gapfilling)
NAD + (+)-cis-3,4-Dihydrophenanthrene-3,4-diol <=> NADH + H+ + Phenanthrene-3,4-diol (rxn02899; conditional)
O2 + Phenanthrene-3,4-diol <=> H+ + 2-Hydroxy-2H-benzo[h]chromene-2-carboxylate (rxn03922; gapfilling)
O2 + 3-Hydroxy-2-naphthoate <=> H+ + 3-[6-(Carboxymethylene)cyclohexa-2,4-dien-1-ylidene]-2-oxopropanate (rxn07505; gapfilling)
NAD + 1,2-Dihydrophthalic acid <=> NADH + H+ + Phthalate (rxn07517; conditional)
NADH + O2 + H+ + Phthalate <=> NAD + Phthalate-4,5-cis-dihydrodiol (rxn02593; conditional)
NAD + Phthalate-4,5-cis-dihydrodiol <=> NADH + H+ + 4,5-Dihydroxyphthalate (rxn03587; conditional)
NADH + O2 + H+ + Anthracene <=> NAD + cis-1,2-Anthracenediol (rxn07518; conditional)
NAD + cis-1,2-Anthracenediol <=> NADH + H+ + 1,2-Anthracenediol (rxn07519; conditional)
O2 + 1,2-Anthracenediol <=> H+ + 4-(3-Hydroxy-2-naphthyl)-2-oxobut-3-enoic acid (rxn07515; gapfilling)
O2 + 2,3-Dihydroxy-2'-carboxybiphenyl <=> H+ + 2-Hydroxy-6-oxo-6-(2-carboxyphenyl)-hexa-2,4-dienoate (rxn07608; gapfilling)
H2O + 2-Hydroxy-6-oxo-6-(2-carboxyphenyl)-hexa-2,4-dienoate <=> H+ + Oxopent-4-enoate + Phthalate (rxn07609; conditional)
NADH + O2 + H+ + Phthalate => NAD + Phthalate 3,4-cis-dihydrodiol (rxn16089; gapfilling)
NAD + Phthalate 3,4-cis-dihydrodiol => NADH + H+ + 3,4-Dihydroxyphthalate (rxn16090; gapfilling)
NADH + O2 + H+ + Fluorene <=> H2O + NAD + 9-Fluorenol (rxn11654; conditional)
NAD + 9-Fluorenol <=> NADH + H+ + 9-Fluorenone (rxn03651; conditional)
  requires: fluoren-9-ol dehydrogenase (EC 1.1.1.256)
NADP + 9-Fluorenol <=> NADPH + H+ + 9-Fluorenone (rxn03652; conditional)
  requires: fluoren-9-ol dehydrogenase (EC 1.1.1.256)
NADH + O2 + H+ + Fluorene <=> NAD + (+)-(1R,2S)-cis-3,4-Dihydroxy-3,4-dihyd (rxn11655; conditional)
NADH + O2 + H+ + Benzpyrene => NAD + Benzo[a]pyrene-cis-9,10-dihydrodiol (rxn16021; gapfilling)
NAD + Benzo[a]pyrene-cis-9,10-dihydrodiol => NADH + H+ + 9,10-Dihydroxybenzo[a]pyrene (rxn16045; gapfilling)
O2 + 9,10-Dihydroxybenzo[a]pyrene => H+ + cis-4-(8-Hydroxypyren-7-yl)-2-oxobut-3-enoate (rxn16046; gapfilling)
cis-4-(8-Hydroxypyren-7-yl)-2-oxobut-3-enoate => Formate + 10-Oxabenzo[def]chrysen-9-one (rxn16047; gapfilling)
NADH + O2 + H+ + Benzpyrene => NAD + Benzo[a]pyrene-cis-7,8-dihydrodiol (rxn16022; gapfilling)
O2 + Benzo[a]pyrene-cis-7,8-dihydrodiol => 3 H+ + cis-4-(7-Hydroxtpyren-8-yl)-2-oxobut-3-enoate (rxn16044; gapfilling)
cis-4-(7-Hydroxtpyren-8-yl)-2-oxobut-3-enoate <=> 7,8-Dihydropyrene-8-carboxylate (rxn16064; gapfilling)
O2 + 2 H+ + Pyrene => cis-4,5-Dihydroxy-4,5-dihydropyrene (rxn16023; gapfilling)
NAD + cis-4,5-Dihydroxy-4,5-dihydropyrene <=> NADH + H+ + 4,5-Dihydroxypyrene (rxn16024; gapfilling)
O2 + 4,5-Dihydroxypyrene <=> 2 H+ + Phenanthrene-4,5-dicarboxylate (rxn16025; gapfilling)
H+ + Phenanthrene-4,5-dicarboxylate => CO2 + Phenanthrene-4-carboxylate (rxn16026; gapfilling)
NADH + O2 + H+ + Phenanthrene-4-carboxylate => NAD + cis-3,4-Phenanthrenedihydrodiol-4-carboxylate (rxn16027; gapfilling)
cis-3,4-Phenanthrenedihydrodiol-4-carboxylate => CO2 + H+ + Phenanthrene-3,4-diol (rxn16028; gapfilling)
O2 + 2 H+ + Pyrene => H2O + Pyrene-4,5-oxide (rxn16029; gapfilling)
H2O + Pyrene-4,5-oxide <=> trans-4,5-Dihydroxy-4,5-dihydropyrene (rxn16030; gapfilling)
O2 + 2 H+ + Pyrene <=> H2O + Pyrene-1,2-oxide (rxn16031; gapfilling)
Pyrene-1,2-oxide <=> 1-Hydroxypyrene (rxn16032; gapfilling)
O2 + 2 H+ + 1-Hydroxypyrene <=> H2O + 1-Hydroxypyrene-6,7-oxide (rxn16033; gapfilling)
1-Hydroxypyrene-6,7-oxide <=> 1,6-Dihydroxypyrene (rxn16034; gapfilling)
2 H+ + Pyrene-1,6-dione => 1,6-Dihydroxypyrene (rxn16035; gapfilling)
2 H+ + Pyrene-1,8-dione => 1,8-Dihydroxypyrene (rxn16038; gapfilling)
NADH + O2 + H+ + Benzpyrene => NAD + Benzo[a]pyrene-cis-4,5-dihydrodiol (rxn16066; gapfilling)
Benzo[a]pyrene-cis-4,5-dihydrodiol => 2 H+ + 4,5-Dihydroxybenzo[a]pyrene (rxn16067; gapfilling)
O2 + 4,5-Dihydroxybenzo[a]pyrene <=> 2 H+ + 4,5-Chrysenedicarboxylate (rxn16068; gapfilling)
H+ + 4,5-Chrysenedicarboxylate => CO2 + 4-Chrysenecarboxylate (rxn16069; gapfilling)
NADH + O2 + H+ + Benzpyrene <=> NAD + Benzo[a]pyrene-cis-11,12-dihydrodiol (rxn16071; gapfilling)
Benzo[a]pyrene-cis-11,12-dihydrodiol <=> 2 H+ + 11,12-Dihydroxybenzo[a]pyrene (rxn16078; gapfilling)
O2 + Benzpyrene <=> Benzo[a]pyrene-11,12-epoxide (rxn16072; gapfilling)
H2O + Benzo[a]pyrene-11,12-epoxide <=> Benzo[a]pyrene-trans-11,12-dihydrodiol (rxn16073; gapfilling)
Benzo[a]pyrene-trans-11,12-dihydrodiol <=> 2 H+ + 11,12-Dihydroxybenzo[a]pyrene (rxn16074; gapfilling)
H2O + NAD + o-Formylbenzoic acid <=> NADH + 2 H+ + Phthalate (rxn03915; conditional)
O2 + 1-Hydroxy-2-naphthoate <=> H+ + cis-2'-Carboxybenzalpyruvate (rxn07472; conditional)
  requires: 1-hydroxy-2-naphthoate 1,2-dioxygenase (EC 1.13.11.38)
H2O + cis-2'-Carboxybenzalpyruvate <=> Pyruvate + o-Formylbenzoic acid (rxn07527; conditional)
O2 + 1,2-Anthracenediol <=> 2 H+ + 3-(2-Carboxyvinyl)naphthalene-2-carboxylic acid (rxn07516; gapfilling)
Phenanthrene-9,10-oxide <=> 9-Phenanthrol (rxn07521; gapfilling)
O2 + 2 H+ + 1-Hydroxypyrene <=> H2O + 1-Hydroxypyrene-7,8-oxide (rxn16036; gapfilling)
1-Hydroxypyrene-7,8-oxide <=> 1,8-Dihydroxypyrene (rxn16037; gapfilling)
S-Adenosyl-L-methionine + 1-Hydroxypyrene <=> S-Adenosyl-homocysteine + H+ + 1-Methoxypyrene (rxn16039; gapfilling)
O2 + 2 H+ + 1-Methoxypyrene <=> H2O + 1-Methoxypyrene-6,7-oxide (rxn16040; gapfilling)
1-Methoxypyrene-6,7-oxide <=> 1-Hydroxy-6-methoxypyrene (rxn16041; gapfilling)
CH3-R + 1-Hydroxy-6-methoxypyrene <=> R + 1,6-Dimethoxypyrene (rxn16042; gapfilling)
1-Hydroxypyrene => 1-Pyrenylsulfate (rxn16043; gapfilling)
cis-4-(8-Hydroxypyren-7-yl)-2-oxobut-3-enoate <=> 7,8-Dihydropyrene-7-carboxylate (rxn16065; gapfilling)
H+ + 4,5-Chrysenedicarboxylate => CO2 + 5-Chrysenecarboxylate (rxn16070; gapfilling)
Pyrene-4,5-dione <=> Phenanthrene-4,5-dicarboxylate (rxn16080; gapfilling)
NADH + H+ + Pyrene-4,5-dione <=> NAD + 4,5-Dihydroxypyrene (rxn16081; gapfilling)
4,5-Dihydroxypyrene => 2 H+ + Pyrene-4,5-dione (rxn16101; gapfilling)